syringetin biosynthesis (MetaCyc pathway; reactions matched in BKMS-react)

1. S-adenosyl-L-methionine + myricetin = S-adenosyl-L-homocysteine + 3-O-methyl-myricetin
   enzyme: flavone 3'-O-methyltransferase (EC 2.1.1.42) [Arabidopsis thaliana OMT1]; quercetin 3-O-methyltransferase (EC 2.1.1.76);  (EC 2.1.1); tricetin 3',4',5'-O-trimethyltransferase (EC 2.1.1.169); tricin synthase (EC 2.1.1.175); flavonoid 3',5'-methyltransferase (EC 2.1.1.267)
   note: Is a subreaction of 2.1.1.149  The enzyme from |FRAME: TAX-4058| (Madagascar periwinkle) is unusual as it carries out two methylations of the same substrate. Also catalyses the methylation of dihydromyricetin.  The other reaction is  |FRAME: RXN-8452|; natural substrates
   ids: KEGG R06815; MetaCyc RXN-13912,RXN-8451; SABIO-RK 6390; BRENDA BS380273,BS415223
2. S-adenosyl-L-methionine + 3'-O-methylmyricetin = S-adenosyl-L-homocysteine + 3',5'-di-O-methylmyricetin
   enzyme: flavonoid 3',5'-methyltransferase (EC 2.1.1.267)
   note: Is a subreaction of 2.1.1.149  The enzyme from |FRAME: TAX-4058| (Madagascar periwinkle) is unusual as it carries out two methylations of the same substrate. Also catalyses the methylation of dihydromyricetin.  The other reaction is  |FRAME: RXN-8451|; natural substrates
   ids: KEGG R06816; MetaCyc RXN-8452; BRENDA BS424031
3. dihydromyricetin + 2-oxoglutarate + O2 = myricetin + succinate + CO2 + H2O
   enzyme: flavonol synthase (EC 1.14.20.6) [Arabidopsis thaliana FLS1, FLS3, FLS4, FLS5, FLS6]
   note: flavonol synthase; natural substrates
   ids: KEGG R06539; MetaCyc RXN-8450; BRENDA BS388539
4. (+)-taxifolin + dioxygen + reduced [NADPH-hemoprotein reductase] = (+)-dihydromyricetin + oxidized [NADPH-hemoprotein reductase] + H2O
   enzyme: no enzyme assigned
   note: natural substrates, generic, protein
   ids: MetaCyc RXN-13718
5. (+)-dihydrokaempferol + reduced [NADPH-hemoprotein reductase] + dioxygen = (+)-taxifolin + oxidized [NADPH-hemoprotein reductase] + H2O + H+
   enzyme: flavonoid 3'-monooxygenase (EC 1.14.14.82) [Arabidopsis thaliana CYP75B1]
   note: natural substrates, generic, protein
   ids: MetaCyc RXN-525
Gene names in square brackets are Swiss-Prot proteins with that EC number.